A compound

[Properties]
Formula: C15H12O8
Exact mass: 320.0532
Mol weight: 320.25

[Reactions]
Dihydrokaempferol + 2 [Reduced NADPH---hemoprotein reductase] + 2 Oxygen <=> this compound + 2 [Oxidized NADPH---hemoprotein reductase] + 2 H2O (R03125, EC 1.14.14.81)
Taxifolin + [Reduced NADPH---hemoprotein reductase] + Oxygen <=> this compound + [Oxidized NADPH---hemoprotein reductase] + H2O (R03639, EC 1.14.14.81)
Leucodelphinidin + NADP+ <=> this compound + NADPH + H+ (R05038, EC 1.1.1.219)
Pentahydroxyflavanone + 2-Oxoglutarate + Oxygen <=> this compound + Succinate + CO2 (R05039, EC 1.14.11.9)
this compound + 2-Oxoglutarate + Oxygen <=> Myricetin + Succinate + CO2 + H2O (R06539, EC 1.14.20.6)

[Pathways]
Flavonoid biosynthesis (map00941)
Biosynthesis of secondary metabolites (map01110)

[Classification]
Lipids > PK  Polyketides > PK12 Flavonoids > PK1214 Flavanones
Phytochemical compounds > Flavonoids > Flavonoids > Dihyroflavonols

The compound described above: Dihydromyricetin
KEGG compound C02906
Also called: Ampelopsin; (+)-Dihydromyricetin; (+)-Ampelopsin

[Cross-references]
CAS: 27200-12-0
PubChem: 5833
ChEBI: 28429
LIPIDMAPS: LMPK12113405
KNApSAcK: C00000938
J-GLOBAL: J17.065H
